[Acetyl-CoA carboxylase] (cpd11816) in ModelSEED biochemistry

formula C4H6N2O3R2, charge 0, mass 132.0; SMILES *NC(=O)[C@H](CO)NC(*)=O

KEGG C01139; MetaCyc CPD-8562

Formed in:
- H2O + [Acetyl-CoA carboxylase] phosphate <=> Phosphate + [Acetyl-CoA carboxylase] (rxn06356, EC 3.1.3.44)
Consumed in:
- ATP + [Acetyl-CoA carboxylase] <=> ADP + H+ + [Acetyl-CoA carboxylase] phosphate (rxn06355, EC 2.7.11.27)